Paper: PMC5008299
Pathway figure: Mitochondrial stress controls the radiosensitivity of the oxygen effect: Implications for radiotherapy
